5-hydroxymethylfurfural
Mus musculus, Comparative Toxicogenomics Database, MeSH C008046

5-hydroxymethylfurfural results in decreased expression of mRNA:
- Cyp11a1, Gata4, Hsd17b3, Hsd3b1, Nr4a1, Star (PMID 39515622)

5-hydroxymethylfurfural results in increased expression of mRNA:
- Nr0b1 (PMID 39515622)

Interactions in context:
- SULT1A1 protein results in increased metabolism of 5-hydroxymethylfurfural (PMID 25370010)
- SULT1D1 protein results in increased metabolism of 5-hydroxymethylfurfural (PMID 25370010)

Effects on cell and tissue processes:
- 5-hydroxymethylfurfural affects cAMP metabolic process, in Plasma (PMID 39515622)
- 5-hydroxymethylfurfural affects cAMP metabolic process, in Leydig Cells, Cell Line, Transformed (PMID 39515622)
- [5-hydroxymethylfurfural affects cAMP metabolic process] which results in decreased abundance of Cyclic AMP, in Plasma (PMID 39515622)
- [5-hydroxymethylfurfural affects cAMP metabolic process] which results in decreased secretion of Cyclic AMP, in Leydig Cells, Cell Line, Transformed (PMID 39515622)
- 5-hydroxymethylfurfural results in decreased cell population proliferation, in Testis, Epithelial Cells (PMID 39515622)
- 5-hydroxymethylfurfural results in decreased cellular metabolic process, in Leydig Cells, Cell Line, Transformed (PMID 39515622)
- 5-hydroxymethylfurfural results in decreased spermatogenesis, in Seminiferous Tubules (PMID 39515622)
- 5-hydroxymethylfurfural affects testosterone biosynthetic process, in Plasma (PMID 39515622)
- [5-hydroxymethylfurfural affects testosterone biosynthetic process] which results in decreased abundance of Testosterone, in Plasma (PMID 39515622)
- 5-hydroxymethylfurfural affects testosterone secretion, in Leydig Cells, Cell Line, Transformed (PMID 39515622)
- [5-hydroxymethylfurfural affects testosterone secretion] which results in decreased secretion of Testosterone, in Leydig Cells, Cell Line, Transformed (PMID 39515622)
